Other reactions (part 5 of 36)

ModelSEED model template for human. Each reaction is followed by the functional roles that bring it into a model.

O2 + 2 H+ + Anthranilyl-CoA + 2 NADH-P-OR-NOP <=> H2O + 2-Amino-5-oxo-cyclohex-1-enecarboxy-CoA + 2 NAD-P-OR-NOP (rxn19169; gapfilling)
NAD + D-Apiitol => NADH + H+ + D-APIOSE (rxn19171; gapfilling)
H2O + ANILIDE <=> Aniline + Carboxylates (rxn19184; gapfilling)
O2 + Aromatic-Primary-Alcohols <=> H2O2 + Aryl-Aldehyde (rxn19187; gapfilling)
H2O + O2 + 1-Naphthaldehyde => H2O2 + H+ + 1-Naphthoic acid (rxn19193; gapfilling)
H2O + Aryl-Dialkyl-Phosphate <=> Aryl-Alcohol + Dialkyl-phosphates (rxn19200; gapfilling)
H2O + Phenyl-Acetates <=> Acetate + H+ + Aryl-Alcohol (rxn19201; gapfilling)
H2O + Aryl-Sulfate <=> Sulfate + H+ + Aryl-Alcohol (rxn19203; gapfilling)
QVE => H+ + phenoxy radical VII (rxn19204; gapfilling)
H2O + H+ + CPD-576 <=> L-Aspartate + Carboxylates (rxn19212; gapfilling)
Choloyl-CoA + NAD-P-OR-NOP <=> H+ + 3-oxo-choloyl-CoA + NADH-P-OR-NOP (rxn19221; gapfilling)
Benzoin <=> 2 Benzaldehyde (rxn19226; gapfilling)
NAD + 3-Hydroxybenzyl alcohol <=> NADH + H+ + 3-Hydroxybenzaldehyde (rxn19227; gapfilling)
beta-Cyclopiazonate + Acceptor <=> alpha-Cyclopiazonate + Donor-H2 (rxn19228; gapfilling)
H2O + Beta-D-Glucuronides <=> Alcohols + GLUCURONATE (rxn19229; gapfilling)
H2O + Beta-L-arabinosides <=> Alcohols + L-ARABINOSE (rxn19230; gapfilling)
H2O + Beta-Lactams <=> CPD-8550 (rxn19231; gapfilling)
L-beta-Lysine <=> (3S,5S)-3,5-diaminocaproate (rxn19233; gapfilling)
H2O + H+ + Blasticidin S => NH3 + Deaminohydroxyblasticidin S (rxn19239; gapfilling)
NADH + O2 + H+ + BS => NAD + Catechol + Sulfite (rxn19243; gapfilling)
carnitine metabolism pre-cofactor <=> carnitine metabolism cofactor (rxn19248; gapfilling)
H2O + Phosphorylated-Caldesmon-Proteins <=> Phosphate + Caldesmon-Proteins (rxn19249; gapfilling)
H2O + Carboxylic-esters <=> Alcohols + Carboxylates (rxn19254; gapfilling)
H2O <=> L-2-AMINO-ACID (rxn19255; gapfilling)
S-Adenosyl-L-methionine + Catechols <=> S-Adenosyl-homocysteine + H+ + Guaiacols (rxn19265; gapfilling)
beta-Cellobiose + Acceptor <=> Cellobiose-1,5-lactone + Donor-H2 (rxn19278; gapfilling)
H2O + Protein-L-glutamine <=> NH3 + Protein-Glutamates (rxn19291; gapfilling)
H2O + Acylcholines <=> Choline + Carboxylates (rxn19303; gapfilling)
O2 + c-3-nonenal => 4-hydroperoxyoctadeca-t-2-nonenal (rxn19312; gapfilling)
2 CoA + NAD-P-OR-NOP <=> H+ + CoA-disulfide + NADH-P-OR-NOP (rxn19318; gapfilling)
alpha-Ribazole 5'-phosphate + Adenosylcobinamide-GDP <=> 2 H+ + GMP + adenosylcobalamin 5'-phosphate (rxn19319; gapfilling)
gamma-butyrobetainyl-CoA + Acceptor <=> crotonobetainyl-CoA + Donor-H2 (rxn19329; gapfilling)
H2O + Cyclic-2-3-Ribonucleoside-Monophosphates <=> H+ + 3-Prime-Ribonucleoside-Monophosphates (rxn19336; gapfilling)
L-Fuconate => H2O + 2-Dehydro-3-deoxy-D-fuconate (rxn19369; gapfilling)
NAD + D-Iditol <=> NADH + H+ + Sorbose (rxn19371; gapfilling)
H2O + D-Nopaline + Acceptor <=> 2-Oxoglutarate + L-Arginine + Donor-H2 (rxn19374; gapfilling)
H2O + Octopine + Acceptor <=> Pyruvate + L-Arginine + Donor-H2 (rxn19376; gapfilling)
deoxyribose-1-phosphate <=> DEOXY-RIBOSE-5P (rxn19378; gapfilling)
NAD + CPD-8548 <=> NADH + H+ + CPD-8549 (rxn19382; gapfilling)
Phosphate + Deoxyadenosine <=> Adenine + DEOXY-RIBOSE-1P (rxn19453; gapfilling)
H2O + Deoxynucleoside 3'-phosphate <=> Phosphate + Deoxy-Ribonucleosides (rxn19459; gapfilling)
DNA-Cyclobuta-Dipyrimidines <=> DNA-Adjacent-Pyrimidines (rxn19460; gapfilling)
ATP + Dep-HMG-CoA-reductase-NADPH-kinases <=> ADP + HMG-CoA-reductase-NADPH-kinases (rxn19464; gapfilling)
H2O2 + (3,4-dimethoxyphenyl)methanol => 2 H2O + Veratraldehyde (rxn19474; gapfilling)
ATP + CoA + Alpha-omega-dicarboxylates <=> PPi + AMP + H+ + Omega-carboxyacyl-CoAs (rxn19476; gapfilling)
NADPH + H+ + trans-delta2, cis-delta4-decadienoyl-CoA => NADP + (2E)-Decenoyl-CoA (rxn19478; gapfilling)
NAD + Reduced-Transferrins <=> NADH + H+ + Oxidized-Transferrins (rxn19479; gapfilling)
Inulobiose => H2O + bis-D-fructos 2',1:2,1'-dianhydride (rxn19480; gapfilling)
NADP + (+-)-5-[(tert-butylamino)-2'-hydroxypropoxy]-1,2,3,4-tetrahydro-1-naphthol <=> NADPH + H+ + (+-)-5-[(tert-butylamino)-2'-hydroxypropoxy]-3,4-dihydro-1(2H)-naphthalenone (rxn19486; gapfilling)
H2O + ala-gly-ala-gly <=> 2 L-alanylglycine (rxn19569; gapfilling)
Protein-Red-Disulfides <=> 2 H+ + Protein-Ox-Disulfides (rxn19573; gapfilling)
S-Adenosyl-L-methionine + DNA-Cytosines <=> S-Adenosyl-homocysteine + H+ + 5-Methylcytosine-DNA (rxn19631; gapfilling)
Nucleoside-Triphosphates <=> PPi (rxn19633; gapfilling)
ATP + (deoxynucleotides)(m) <=> PPi + AMP (rxn19634; gapfilling)
Inactive-lactyl-Coa-dehydratases <=> Lact-Coa (rxn19648; gapfilling)
H2O + Oligoglycosylglucosylceramide <=> Oligoglycosylglucose + Ceramides (rxn19649; gapfilling)
H2O + Polyphosphates <=> OLIGOPHOSPHATE (rxn19650; gapfilling)
CIS-DELTA3-ENOYL-COA <=> TRANS-D2-ENOYL-COA (rxn19654; gapfilling)
CoA + APO-ENTB + Apo-Aryl-Carrier-Proteins <=> Adenosine 3-5-bisphosphate + ENTB-CPLX + Holo-Aryl-Carrier-Proteins (rxn19670; gapfilling)
17alpha-Estradiol + NAD-P-OR-NOP <=> H+ + Estrone + NADH-P-OR-NOP (rxn19674; gapfilling)
(R)-3-Hydroxydecanoyl-[acyl-carrier protein] <=> H2O + Trans-D2-decenoyl-ACPs (rxn19686; gapfilling)
H2O + Long-Chain-Acyl-Ethyl-Esters <=> H+ + Ethanol + Long-Chain-Fatty-Acids (rxn19695; gapfilling)
Molybdenum + 9 H2S + N2 + Homocitrate + 7 Fe+2 <=> NH3 + 6 H+ + Fe-Mo cofactor (rxn19698; gapfilling)
NAD + H+ + 2 Reduced-2Fe-2S-Ferredoxins <=> NADH + 2 Oxidized-2Fe-2S-Ferredoxins (rxn19700; gapfilling)
7 H+ + Nitrite + 6 Reduced-ferredoxins => 2 H2O + NH3 + 6 Oxidized-ferredoxins (rxn19701; gapfilling)
NADPH + O2 + H+ + Flavonoids <=> H2O + NADP + 3prime-Hydroxy-Flavonoids (rxn19707; gapfilling)
Formate + FERRICYTOCHROME-B1 <=> CO2 + FERROCYTOCHROME-B1 (rxn19716; gapfilling)
H2O + N-Formimino-L-glutamate <=> NH3 + N-formyl-L-glutamate (rxn19728; gapfilling)
H2O + N5-ACYL-L-ORNITHINE-ESTER <=> H+ + Alcohols + N5-ACYL-L-ORNITHINE (rxn19741; gapfilling)
GDP-6-deoxy-D-talose + NAD-P-OR-NOP <=> H+ + GDP-4-dehydro-D-rhamnose + NADH-P-OR-NOP (rxn19768; gapfilling)
NADP + Gulonate <=> NADPH + H+ + GLUCURONATE (rxn19821; gapfilling)
Glutaminyl-Peptides <=> NH3 + H+ + 5-OXOPROLYL-PEPTIDE (rxn19837; gapfilling)
H2O + S-ACYLGLUTATHIONE <=> GSH + Carboxylates (rxn19844; gapfilling)
H2O + Peptide-C-terminal-Glycines <=> Glycine + Peptides (rxn19847; gapfilling)
H2O + Glycerol-1-phosphate <=> Phosphate + Glycerol (rxn19850; gapfilling)
1-4-alpha-D-Glucan <=> Glycogens (rxn19859; gapfilling)
H2O + Glycogen-synthases-D <=> Phosphate + Glycogen-synthases-I (rxn19860; gapfilling)
H2O + Glycosyl-N-acylsphingosine <=> Ceramides + Sugar (rxn19867; gapfilling)
H2O + Glycerophosphodiesters <=> H+ + Glycerol-3-phosphate + Alcohols (rxn19868; gapfilling)
GSH + RX <=> H+ + Halide + S-Substituted-Glutathione (rxn19876; gapfilling)
GSH + Dinitrochlorobenzene <=> H+ + Cl- + S-(2,4-Dinitrophenyl)glutathione (rxn19877; gapfilling)
H2O + Haloacetates <=> Glycolate + Halides (rxn19881; gapfilling)
H2O + 1-Haloalkanes <=> Halides + Primary-Alcohols (rxn19882; gapfilling)
ATP + D-Hamamelose => ADP + H+ + D-hamamelose 2'-phosphate (rxn19883; gapfilling)
ATP + D-Hexoses => ADP + H+ + D-Hexose 6-phosphate (rxn19890; gapfilling)
Cytochromes-c <=> Heme + Apocytochromes-c (rxn19899; gapfilling)
Hyaluronan <=> 4-Deoxy-beta-D-gluc-4-enuronosyl-(1,3)-N-acetyl-D-galactosamine (rxn19906; gapfilling)
H2O + NH3 + Acceptor <=> Hydroxylamine + Donor-H2 (rxn19915; gapfilling)
ATP + Hygromycin B => ADP + H+ + 7''-O-phosphohygromycin B (rxn19920; gapfilling)
O2 + 2 4-Imidazolone-5-propanoate + 2 Donor-H2 <=> 2 H+ + 2 Hydantoin-propionate + 2 Acceptor (rxn19923; gapfilling)
Imidazole lactate + NAD-P-OR-NOP <=> 2 H+ + Imidazole pyruvate + NADH-P-OR-NOP (rxn19925; gapfilling)
Indan-1-ol + NAD-P-OR-NOP <=> H+ + Indanone + NADH-P-OR-NOP (rxn19931; gapfilling)
S-Adenosyl-L-methionine + 2-methylpropanaloxime <=> S-Adenosyl-homocysteine + H+ + 2-Methylpropanal O-methyloxime (rxn19939; gapfilling)
S-Adenosyl-L-methionine + 4-Hydroxyisoflavones <=> S-Adenosyl-homocysteine + H+ + 4-Methoxyisoflavones (rxn19946; gapfilling)
L-Fuconate => H2O + 2-Dehydro-3-deoxy-L-fuconate (rxn20004; gapfilling)
L-Glycol + NAD-P-OR-NOP <=> H+ + 2-Hydroxycarbonyl compound + NADH-P-OR-NOP (rxn20007; gapfilling)
NADP + C11476 <=> NADPH + H+ + L-Xylono-1,4-lactone (rxn20018; gapfilling)
O2 + 4 Benzenediols <=> 2 H2O + 4 Benzosemiquinones (rxn20019; gapfilling)
2 Ferrileghemoglobin + NADH-P-OR-NOP <=> H+ + 2 Ferroleghemoglobin + NAD-P-OR-NOP (rxn20028; gapfilling)
NAD + 2,5-Dichloro-2,5-cyclohexadiene-1,4-diol => NADH + H+ + 2,5-DCHQ (rxn20042; gapfilling)
ATP + D-Lombricine <=> ADP + H+ + N-Phospholombricine (rxn20049; gapfilling)
H2O + Protein-Amino-Acids <=> Basic-Amino-Acids + Peptides (rxn20061; gapfilling)
beta-L-lyxopyranose <=> L-Lyxulose (rxn20066; gapfilling)
3-Oxoadipate + NAD-P-OR-NOP <=> H+ + Maleylacetate + NADH-P-OR-NOP (rxn20159; gapfilling)
Mandelonitrile <=> HCN + Benzaldehyde (rxn20170; gapfilling)
H2O2 + 2 Mn2+ + 2 H+ <=> 2 H2O + 2 Manganese(3+) (rxn20171; gapfilling)
H2O + D-mannitol, 1-(dihydrogenphosphate) <=> Phosphate + D-Mannitol (rxn20172; gapfilling)
NAD + D-Mannonate <=> NADH + H+ + FRUCTURONATE (rxn20178; gapfilling)
NADP + D-mannitol, 1-(dihydrogenphosphate) <=> NADPH + H+ + D-mannose-6-phosphate (rxn20179; gapfilling)
NAD + D-mannitol, 1-(dihydrogenphosphate) <=> NADH + H+ + beta-D-Fructose 6-phosphate (rxn20181; gapfilling)
D-Mannonate + NAD-P-OR-NOP <=> H+ + D-Mannuronate + NADH-P-OR-NOP (rxn20182; gapfilling)
(S)-3-Hydroxy-2-methylpropionyl-CoA <=> H2O + Methacrylyl-CoA (rxn20198; gapfilling)
Morphine + NAD-P-OR-NOP <=> H+ + Morphinone + NADH-P-OR-NOP (rxn20210; gapfilling)
2-Chloroethanol + Acceptor <=> 2-Chloroethanal + Donor-H2 (rxn20211; gapfilling)
S-Adenosyl-L-methionine + G5-pppR-mRNAs <=> S-Adenosyl-homocysteine + m7G5-pppR-mRNAs (rxn20212; gapfilling)
CPD-270 <=> CPD-1109 (rxn20231; gapfilling)
H2O + O2 + N-Methyl-L-Amino-Acids <=> H2O2 + Formaldehyde + L-Amino-Acids (rxn20236; gapfilling)
H2O + NAD-P-OR-NOP <=> Nicotinamide + ADPribose (rxn20264; gapfilling)
NADPH + 2 Oxidized-cytochromes-c2 <=> NADP + H+ + 2 Reduced-cytochromes-c2 (rxn20265; gapfilling)
NADPH + H+ + Oxidized-hemoproteins <=> NADP + Reduced-hemoproteins (rxn20266; gapfilling)
NADPH + H+ + Acceptor <=> NADP + Donor-H2 (rxn20268; gapfilling)
H+ + Aliphatic-Amides <=> H2O + Nitriles (rxn20284; gapfilling)
H2O + NH4OH + 3 NAD-P-OR-NOP <=> 4 H+ + Nitrite + 3 NADH-P-OR-NOP (rxn20287; gapfilling)
c-3-nonenal <=> (E)-2-nonen-1-al (rxn20290; gapfilling)
H2O + Nucleoside-Triphosphates <=> Phosphate + H+ + Nucleoside-Diphosphates (rxn20465; gapfilling)
H2O + Nucleotides <=> Phosphate + Nucleosides (rxn20466; gapfilling)
H2O + DICARBOXYLIC-ACID-MONOAMIDES <=> NH3 + dicarboxylate (rxn20492; gapfilling)
H+ + D-Pantothenoyl-L-cysteine => CO2 + Pantetheine (rxn20504; gapfilling)
O2 + PEPTIDE-TRYPTOPHAN <=> PEPTIDE-FORMYLKYNURENINE (rxn20512; gapfilling)
H2O + Protein-L-glutamine <=> NH3 + alpha-N-Peptidyl-LGlutamate (rxn20513; gapfilling)
H2O + Prot-Glycinamides <=> 2-aminoacetamide + Peptides (rxn20514; gapfilling)
peptidylamidoglycolate <=> Glyoxalate + H+ + Peptidyl amide (rxn20515; gapfilling)
AminoAcyl-tRNAs + Peptidyl-tRNAs <=> Peptidyl-AminoAcyl-tRNAs + tRNA-Holder (rxn20518; gapfilling)
NAD + Perillyl-Alcohols <=> NADH + H+ + Perillaldehyde (rxn20519; gapfilling)
H2O2 + Phenolic-Donors <=> 2 H2O + 2 Phenoxyl-rad-of-phenolic-donors (rxn20520; gapfilling)
(2S,3S)-2-amino-3-hydroxy-3-phenylpropanoate <=> Glycine + Benzaldehyde (rxn20540; gapfilling)
NADH + O2 + H+ + 1-ACYL-2-OLEOYL-SN-GLYCERO-3-PHOSPHOCHOL <=> H2O + NAD + 1-ACYL-2-S-12-HYDROXYOLEOYL-SN-GLYCE (rxn20575; gapfilling)
NAD + 1-ACYL-2-OLEOYL-SN-GLYCERO-3-PHOSPHOCHOL <=> NADH + H+ + 1-ACYL-2-LINOLEOYL-SN-GLYCERO-3-PHOSPHOC (rxn20576; gapfilling)
Phosphate + Purine-Ribonucleosides <=> H+ + Ribose 1-phosphate + Purine-Bases (rxn20597; gapfilling)
H2O + 3-Phosphopolynucleotides <=> Phosphate + Polynucleotide-Holder (rxn20601; gapfilling)
ATP + 5-Dephospho-DNA <=> ADP + H+ + 5-Phospho-DNA (rxn20602; gapfilling)
O2 + POLYVINYL-ALCOHOL <=> H2O2 + 2 H+ + Oxidized-Polyvinyl-Alcohol (rxn20605; gapfilling)
NADH + H+ + D-Proline => NAD + 5-Aminopentanoate (rxn20606; gapfilling)
H2O + (R)-Prunasin => beta-D-Glucose + MANDELONITRILE (rxn20628; gapfilling)
Phosphate + Serines => H2O + Phosphoserines (rxn20629; gapfilling)
DNA-46-Diamino-5-Formamidopyrimidine <=> H2O + DNA-Adenines (rxn20635; gapfilling)
H2O + Purine-Ribonucleosides <=> H+ + Purine-Bases + RIBOSE (rxn20636; gapfilling)
H2O + Pyrazinamide => NH3 + Pyrazinoic acid (rxn20640; gapfilling)
Pyridoxol + Acceptor <=> Isopyridoxal + Donor-H2 (rxn20641; gapfilling)
Phosphate + Pyrimidine-Nucleosides <=> Ribose 1-phosphate + Pyrimidine-Bases (rxn20642; gapfilling)
H2O + pyruvatekinasephosphate <=> Phosphate + Pyruvate-Kinases (rxn20654; gapfilling)
Base Q + Guanine34-in-tRNA-with-GUN-anticodon <=> Guanine + tRNAs-with-queuosine (rxn20660; gapfilling)
H2O + 4-Methylene-2-oxoglutarate <=> CPD-187 (rxn20664; gapfilling)
GSH + APS <=> AMP + H+ + glutathione-sulfite (rxn20666; gapfilling)
S-Sulfanylglutathione + Oxidized-ferredoxins => glutathione-sulfite + Reduced-ferredoxins (rxn20667; gapfilling)
H2O + (R)-Nicotine + Acceptor <=> (R)-6-Hydroxynicotine + Donor-H2 (rxn20669; gapfilling)
H2O + 6-Hydroxypseudooxynicotine + Acceptor <=> 2,6-Dihydroxypseudooxynicotine + Donor-H2 (rxn20670; gapfilling)
NADPH + H+ + Nitroglycerin <=> NADP + Nitrite + 1,2,3-propanetriol 1,3-dinitrate (rxn20678; gapfilling)
NADPH + H+ + Nitroglycerin <=> NADP + Nitrite + 1,2,3-propanetriol 1,2-dinitrate (rxn20680; gapfilling)
ATP + CoA + Phenylpropanoate => PPi + AMP + 3-phenylpropionyl-CoA (rxn20688; gapfilling)
H+ + L-Sorbose 1P + NADH-P-OR-NOP <=> D-glucitol 6-phosphate + NAD-P-OR-NOP (rxn20698; gapfilling)
H2O + ATP + CoA + Hexahydrobenzoic acid => 2 Phosphate + AMP + H+ + Cyclohexane-1-carboxyl-CoA (rxn20702; gapfilling)
NADPH + Nitroaromatic-Ox-Compounds <=> NADP + Nitroaromatic-Red-Compounds (rxn20704; gapfilling)
O2 + 2,3,5-Trihydroxytoluene => H+ + 2,4,6-trioxoheptanoate (rxn20706; gapfilling)
NADH + O2 + H+ + Resorcin => H2O + NAD + Hydroxyquinol (rxn20708; gapfilling)
E-pyridine-3-aldoxime => H2O + 3-cyanopyridine (rxn20709; gapfilling)
NADH + O2 + H+ + 4-Nitrotoluene => H2O + NAD + 4-nitrobenzyl alcohol (rxn20711; gapfilling)
NADH + O2 + H+ + 2-adamantanone <=> H2O + NAD + 5-hydroxyadamantan-2-one (rxn20720; gapfilling)
NADH + O2 + H+ + 2-adamantanone <=> H2O + NAD + 4-oxahomoadamantan-5-one (rxn20722; gapfilling)
Arsonoacetate + Donor-H2 <=> Acetate + Arsenite + Acceptor (rxn20724; gapfilling)
O2 + 2 H+ + Atrazine => H2O + Acetaldehyde + Deethylatrazine (rxn20725; gapfilling)
O2 + 2 H+ + Atrazine => H2O + Acetone + Deisopropylatrazine (rxn20726; gapfilling)
H2O + NH3 + N-Isopropylammelide => CO2 + 7 H+ + Deisopropylhydroxyatrazine (rxn20728; gapfilling)
H+ + Tetrachloromethane <=> Cl- + Chloroform (rxn20734; gapfilling)
5-Oxo-1,2-campholide <=> H+ + 2-Oxo-delta3-4,5,5-trimethylcyclopentenylacetate (rxn20740; gapfilling)
5-hydroxy-3,4,4-trimethyl-delta2-pimelyl-CoA-delta-lactone <=> H+ + delta2,5-3,4,4-trimethylpimelyl-CoA (rxn20743; gapfilling)
NADH + O2 + H+ + Dibenzo-p-dioxin => NAD + 4,4a-dihydroxy-dihydro-dibenzo-p-dioxin (rxn20765; gapfilling)
H2O + 2-Hydroxy-6-oxo-6-(2-hydroxyphenyl)-hexa-2,4-dienoate => H+ + SALC + 2-keto-4-pentenoate (rxn20768; gapfilling)
H2O + Retinol palmitate <=> H+ + Palmitate + Retinols (rxn20776; gapfilling)
Ribitol 5-phosphate + NAD-P-OR-NOP <=> H+ + D-Ribulose5-phosphate + NADH-P-OR-NOP (rxn20778; gapfilling)
H2O + Pyrimidine-Nucleosides <=> Pyrimidine-Bases + RIBOSE (rxn20786; gapfilling)
ATP + Ribuloses <=> ADP + H+ + Ribulose-phosphates (rxn20787; gapfilling)
ATP + 3-Prime-Phosphate-Terminated-RNAs <=> PPi + AMP + Cyclic-Phosphate-Terminated-RNAs (rxn20789; gapfilling)
ATP + DNA-directed-RNA-polymerases <=> ADP + Phospho-DNA-directed-RNA-polymerases (rxn20791; gapfilling)
S-Adenosyl-L-methionine + Ribonuc-tri-P-reductases-inactive <=> L-Methionine + 5'-Deoxyadenosine + Ribonuc-tri-P-reductases-active (rxn20792; gapfilling)
NAD + H+ + 2 Reduced-Rubredoxins <=> NADH + 2 Oxidized-Rubredoxins (rxn20793; gapfilling)
H+ + NAD-P-OR-NOP + 2 Reduced-Rubredoxins <=> NADH-P-OR-NOP + 2 Oxidized-Rubredoxins (rxn20794; gapfilling)
7,8-H2pterin-6-ylmethyl-l-(4-aminophenyl)-1-deoxy-D-ribitol 5'-phosphate => 3 H+ + 7,8-H2pterin-6-yl-methyl-4-(beta-D-ribofuranosyl)aminobenzene 5'-phosphate (rxn20801; gapfilling)
H2O + 7,8-H2pterin-6-ylmethyl-l-(4-aminophenyl)-1-deoxy-D-ribitol 5'-phosphate => Phosphate + 7,8-H2pterin-6-ylmethyl-l-(4-aminophenyl)-1-deoxy-D-ribitol (rxn20802; gapfilling)
4-5-dihydroxy-2-3-pentanedione <=> (2R,4S)-2-methyl-2,4-dihydroxydihydrofuran-3-one (rxn20806; gapfilling)
H2O + (2R,4S)-2-methyl-2,4-dihydroxydihydrofuran-3-one <=> (2R,4S)-2-methyl-2,3,3,4-tetrahydroxytetrahydrofuran (rxn20808; gapfilling)
(2S,4S)-2-methyl-2,3,3,4-tetrahydroxytetrahydrofuran => H2O + (2S,4S)-2-methyl-2,4-dihydroxydihydrofuran-3-one (rxn20809; gapfilling)
(2S,4S)-2-methyl-2,3,3,4-tetrahydroxytetrahydrofuran + tetrahydroxoborate => 2 H2O + AI-2 (rxn20810; gapfilling)
ATP + Hygromycin B => ADP + H+ + 4-O-phosphohygromycin (rxn20817; gapfilling)
H2O + NAD + 2-Amino-3,7-dideoxy-D-threo-hept-6-ulosonic acid <=> NADH + NH3 + H+ + 5-Dehydroquinate (rxn20818; gapfilling)
2,5-diamino-6-ribitylamino-4(3H)-pyrimidinone 5'-phosphate + NAD-P-OR-NOP <=> H+ + 2,5-Diamino-6-(5'-phosphoribosylamino)-4-pyrimidineone + NADH-P-OR-NOP (rxn20829; gapfilling)
NADH + O2 + 2 H+ + 5-methylsalicylate => H2O + NAD + CO2 + 4-Methylcatechol (rxn20843; gapfilling)
NADH + O2 + H+ + 2,4-Dichlorotoluene => NAD + 2,4-dichlorotoluene dihydrodiol (rxn20848; gapfilling)
NADH + O2 + H+ + 2,5-dichlorotoluene => NAD + 2,5-dichlorotoluene dihydrodiol (rxn20849; gapfilling)
NADH + O2 + H+ + 3,4-dichlorotoluene => NAD + 3,4-dichloro-6-methyl-cis-1,2-dihydro-1,2-dihydroxycyclohexa-3,5-diene (rxn20850; gapfilling)
H2O + 2-chloro-3-methyl-dienelactone => H+ + 2-chloro-3-methyl-maleylacetate (rxn20860; gapfilling)
H+ + 2,5-dichloro-3-methyl-muconate <=> 2,5-dichloro-4-methyl-muconolactone (rxn20861; gapfilling)
2,5-DCP + Donor-H2 <=> Cl- + 3-Chlorophenol + Acceptor (rxn20862; gapfilling)
3-chloro-4-hydroxyphenylacetate + Donor-H2 <=> H+ + Cl- + 4-Hydroxyphenylacetate + Acceptor (rxn20863; gapfilling)
2,6-Dichlorophenol + Donor-H2 <=> Cl- + 2-Chlorophenol + Acceptor (rxn20865; gapfilling)
2,3-DCP + Donor-H2 <=> H+ + Cl- + 3-Chlorophenol + Acceptor (rxn20866; gapfilling)
2,4-Dichlorophenol + Donor-H2 <=> H+ + Cl- + p-Chlorophenol + Acceptor (rxn20867; gapfilling)
O2 + 3-chloro-5-fluorocatechol <=> 2 H+ + 2-chloro-4-fluoromuconate (rxn20868; gapfilling)
O2 + 3-chloro-6-fluorocatechol <=> 2 H+ + 4-chloro-2-fluoromuconate (rxn20869; gapfilling)
O2 + 5-chloro-3-fluorocatechol <=> 2 H+ + 4-chloro-2-fluoromuconate (rxn20870; gapfilling)
NADP + CoA + Very-Long-Chain-Aldehydes <=> NADPH + H+ + VERY-LONG-CHAIN-FATTY-ACYL-COA (rxn20882; gapfilling)
Very-Long-Chain-Aldehydes <=> CO + Alkanes (rxn20889; gapfilling)
O2 + 3,4-dichlorobenzoate + Donor-H2 <=> Acceptor + 3,4-dichlorobenzoate-cis-4,5-diol (rxn20901; gapfilling)
NADH + O2 + H+ + 2-Fluorobenzoate <=> NAD + CO2 + Catechol + F- (rxn20916; gapfilling)
NADH + O2 + H+ + 2-bromobenzoate <=> NAD + CO2 + Catechol + HBr (rxn20917; gapfilling)
NADH + O2 + H+ + 2-iodobenzoate <=> NAD + CO2 + Catechol + I- (rxn20918; gapfilling)
H2O + O2 + 1,5,9,13-tetraazatridecane => H2O2 + 3-Aminopropanal + Bis(3-aminopropyl)amine (rxn20936; gapfilling)
3,3',5'-Triiodo-L-thyronine + Donor-H2 <=> H+ + I- + Acceptor + 2-amino-3-[4-(4-hydroxy-3-iodophenoxy)-3-iodophenyl]propanoic acid (rxn20959; gapfilling)
O2 + Chloroxanthin + Donor-H2 <=> 2 H2O + Demethylspheroidene + Acceptor (rxn21020; gapfilling)
CoA + Apo-AsbD-Proteins <=> Adenosine 3-5-bisphosphate + H+ + Holo-AsbD-Proteins (rxn21032; gapfilling)
CPD-11512 <=> CPD-10359 (rxn21050; gapfilling)
OPC8-3-hydroxyacyl-CoA <=> H2O + OPC8-trans-2-enoyl-CoA (rxn21060; gapfilling)
NAD + OPC8-3-hydroxyacyl-CoA <=> NADH + H+ + OPC8-3-ketoacyl-CoA (rxn21061; gapfilling)
NAD + OPC6-3-hydroxyacyl-CoA <=> NADH + H+ + OPC6-3-ketoacyl-CoA (rxn21065; gapfilling)
NAD + OPC4-3-hydroxyacyl-CoA <=> NADH + H+ + OPC4-3-ketoacyl-CoA (rxn21066; gapfilling)
OPC6-3-hydroxyacyl-CoA <=> H2O + OPC6-trans-2-enoyl-CoA (rxn21067; gapfilling)
OPC4-3-hydroxyacyl-CoA <=> H2O + OPC4-trans-2-enoyl-CoA (rxn21068; gapfilling)
2-Aminomuconate semialdehyde => H2O + H+ + Picolinic acid (rxn21080; gapfilling)
5 H+ + 6 Malonyl-CoA => H2O + 6 CoA + 6 CO2 + hexaketide pyrone (rxn21081; gapfilling)
aloenin => hexaketide pyrone + D-Glucose (rxn21084; gapfilling)
6 H+ + 7 Malonyl-CoA => H2O + 7 CoA + 7 CO2 + heptaketide pyrone (rxn21088; gapfilling)
7 H+ + 8 Malonyl-CoA => H2O + 8 CoA + 8 CO2 + SEK4 (rxn21089; gapfilling)
7 H+ + 8 Malonyl-CoA => H2O + 8 CoA + 8 CO2 + SEK4b (rxn21090; gapfilling)
NADPH + H+ + HMF <=> NADP + 2,5-Di(hydroxymethyl)furan (rxn21093; gapfilling)
O2 + H+ + NADH-P-OR-NOP <=> H2O2 + NAD-P-OR-NOP (rxn21096; gapfilling)
Chrysarobin => SEK4 (rxn21098; gapfilling)
Chrysarobin => SEK4b (rxn21100; gapfilling)
Chrysarobin => Aloin (rxn21101; gapfilling)
Phosphate + beta-D-Galactosyl-(1->4)-L-rhamnose => D-Galactose 1-phosphate + L-Rhamnose (rxn21102; gapfilling)
H2O + CPD-11620 => NH3 + L-Pipecolate (rxn21104; gapfilling)
H2O + CPD-11633 => NH3 + (R)-Piperazine-2-carboxylic acid (rxn21105; gapfilling)
(6-4) photoproduct (in DNA) <=> DNA-Adjacent-Pyrimidines (rxn21110; gapfilling)
H2O + Gentiobiose => 2 beta-D-Glucose (rxn21111; gapfilling)
NADH + H+ + 5-Hydroxyindoleacetaldehyde <=> NAD + 1H-indole-3-ethanol, 5-hydroxy- (rxn21117; gapfilling)
Factor-XI <=> Factor-XIa (rxn21125; gapfilling)
Factor-VIIIa <=> Peptides (rxn21126; gapfilling)
Protein-C <=> Activated-Protein-C (rxn21127; gapfilling)
2-Phosphinomethylmalate <=> phosphinomethylisomalate (rxn21143; gapfilling)
Hydroxymethylphosphonate + Donor-H2 <=> 5 H+ + Formylphosphonate + Acceptor (rxn21148; gapfilling)
4',4-dihydroxy-2-methoxychalcone => 2'-O-Methyllicodione (rxn21155; gapfilling)
Camptothecin => Strictosamide (rxn21166; gapfilling)
S-Adenosyl-L-methionine + Demethylmenaquinones <=> S-Adenosyl-homocysteine + H+ + Menaquinones (rxn21179; gapfilling)
H2O + 4-Carboxy-2-hydroxy-6-methoxy-6-oxohexa-2,4-dienoate <=> H+ + Methanol + CPD-185 (rxn21198; gapfilling)
H2O + 4-[2-(5-Carboxy-2-hydroxy-3-methoxyphenyl)-2-oxoethylidene]-2-hydroxy-2-pentenedioate => H+ + 5-Carboxyvanillic acid + 4-carboxy-2-hydroxypenta-2,4-dienoate (rxn21201; gapfilling)
NAD + (-)-(alphaS,betaR)-GGE <=> NADH + H+ + (-)-(betaR)-MPHPV (rxn21202; gapfilling)
NAD + (+)-(alphaR,betaS)-GGE <=> NADH + H+ + (+)-(betaS)-MPHPV (rxn21203; gapfilling)
NAD + (-)-(alphaR,betaR)-GGE <=> NADH + H+ + (-)-(betaR)-MPHPV (rxn21204; gapfilling)
NAD + (+)-(alphaS,betaS)-GGE <=> NADH + H+ + (+)-(betaS)-MPHPV (rxn21205; gapfilling)
NAD + 3-Methoxy-4-hydroxyphenylethyleneglycol <=> NADH + H+ + 3-Methoxy-4-hydroxyphenylglycolaldehyde (rxn21217; gapfilling)
H+ + archaetidylserine => CO2 + archaetidylethanolamine (rxn21234; gapfilling)
ATP + D-myo-Inositol 4,5-bisphosphate => ADP + H+ + Ins(1,4,5)P3 (rxn21251; gapfilling)
H2O + Myo-inositol-monophosphates <=> Phosphate + L-Inositol (rxn21252; gapfilling)
H2O + L-myo-Inositol 5-phosphate <=> Phosphate + L-Inositol (rxn21253; gapfilling)
H2O + 1D-myo-inositol (6)-monophosphate <=> Phosphate + L-Inositol (rxn21254; gapfilling)
H2O + Inositol 1,3,4-trisphosphate <=> Phosphate + Inositol 1,3-bisphosphate (rxn21261; gapfilling)
CoA + VC0771-MONOMER <=> Adenosine 3-5-bisphosphate + CPLX-7944 (rxn21293; gapfilling)
O2 + H+ + Cadaverine => H2O + 1-amino-5-hydroxyaminopentane (rxn21294; gapfilling)
4 H+ + 5 Malonyl-CoA => H2O + 5 CoA + 5 CO2 + 5,7-dihydroxy-2-methylchromone (rxn21299; gapfilling)
dimethyl diselenide => Selenocysteine (rxn21338; gapfilling)
H2O + O2 + Nitroalkanes <=> H2O2 + H+ + Nitrite + Aldehydes-Or-Ketones (rxn21341; gapfilling)
1-4-Dihydroxy-2-naphthoate + TRANS-POLYISOPRENYL-PP <=> CO2 + PPi + Demethylmenaquinols (rxn21342; gapfilling)
H+ + all-trans-Hexaprenyl diphosphate + 1-4-Dihydroxy-2-naphthoate => CO2 + PPi + DMKH2-6 (rxn21344; gapfilling)
H2O + DNA-with-mismatch <=> Uracil + DNA-containing-abasic-Sites (rxn21350; gapfilling)
H2O + DNA-with-mismatch <=> Thymine + DNA-containing-abasic-Sites (rxn21351; gapfilling)
(5R)-5,6-dihydro-5-(thymidin-7-yl)thymidine (in DNA) <=> thymidylyl-(3'-5')-thymidylate (in DNA) (rxn21352; gapfilling)
H2O + NADP + 3,4-dehydroadipyl-CoA semialdehyde <=> NADPH + 2 H+ + 3,4-Didehydroadipyl-CoA (rxn21354; gapfilling)
2 H2O + 2,3-Dihydro-2,3-dihydroxybenzoyl-CoA <=> Formate + H+ + 3,4-dehydroadipyl-CoA semialdehyde (rxn21355; gapfilling)
O2 + Melatonin + Reduced-Flavoproteins <=> H2O + H+ + 6-Hydroxymelatonin + Oxidized-Flavoproteins (rxn21357; gapfilling)
O2 + Melatonin + Reduced-Flavoproteins <=> H2O + Formaldehyde + H+ + N-Acetylserotonin + Oxidized-Flavoproteins (rxn21358; gapfilling)
Se-Methylselenocysteine <=> dimethyl diselenide (rxn21363; gapfilling)
H2O + Melatonin => Acetate + 5-MeOT (rxn21367; gapfilling)
H2O + Formyl-N-acetyl-5-methoxykynurenamine <=> Formate + H+ + AMK (rxn21374; gapfilling)
UDP + 1-6-Galactofuran => UDP-D-galacto-1,4-furanose + 1-5-Galactofuran (rxn21376; gapfilling)
H2O2 + phenoxy radical VIII => H2O + H+ + phenoxy radical VI (rxn21390; gapfilling)
H2O + Hispidol => phenoxy radical VIII (rxn21391; gapfilling)
nu-Carrageenan <=> 2 Sulfate + 2 H+ + iota-Carrageenan (rxn21398; gapfilling)
O2 + mu-Carrageenan <=> 2 Sulfate + 2 H+ + kappa-Carrageenan (rxn21399; gapfilling)
NAD + D-arabitol 5-phosphate <=> NADH + H+ + D-Ribulose5-phosphate (rxn21404; gapfilling)
1-6-alpha-D-glucan <=> Cycloisomaltooligosaccharides (rxn21405; gapfilling)
Von-Willebrand-Factor <=> Degraded-Von-Willebrand-Factor (rxn21427; gapfilling)
Protein-with-sequence-TSAVLQSGFRK-NH2 <=> Protein-with-sequence-SGFRK-NH2 + Protein-with-sequence-TSAVLQ (rxn21428; gapfilling)
RNA-DNA-hybrids <=> DNA-Holder + RNA-Holder (rxn21432; gapfilling)
Protein-with-sequence-SGVTFQGKFKK <=> Protein-with-sequence-GKFKK + Protein-with-sequence-SGVFTQ (rxn21433; gapfilling)
SQNYPIVQ-Cleavage-Sites <=> Mature-P17-Matrix + P24-Capsid-Proteins (rxn21434; gapfilling)
CPD-12106 + Protein-with-LPXTG-motif <=> Glycine + CPD-12107 (rxn21435; gapfilling)
D-Galacturonate 1-phosphate => UDPgalacturonate (rxn21436; gapfilling)
CPD-12106 + Protein-with-NXTN-motif <=> Glycine + CPD-12109 (rxn21437; gapfilling)
H2O + D-Galacturonate 1-phosphate <=> Phosphate + D-Galacturonate (rxn21438; gapfilling)
cis-enol-3-oxomelilotoyl-CoA => CoA + 4-coumarinol (rxn21459; gapfilling)
PqqA-Proteins <=> 2 H+ + PqqA-Proteins-with-linked-Glu-Tyr (rxn21461; gapfilling)
2-amino-4-[3-(2-amino-2-carboxylatoethyl)-6-oxocyclohexa-1,4-dien-1-yl]pentanedioate => 2-amino-4-[5-(2-amino-2-carboxylatoethyl)-2-hydroxyphenyl]pentanedioate (rxn21463; gapfilling)
2-amino-4-[3-(2-amino-2-carboxylatoethyl)-6-oxocyclohexa-1,4-dien-1-yl]pentanedioate => H2O + H+ + 6-(2-amino-2-carboxylatoethyl)-1,2,3,4-tetrahydroquinoline-2,4-dicarboxylate (rxn21464; gapfilling)
D-Proline + Acceptor <=> H+ + 1-Pyrroline-2-carboxylate + Donor-H2 (rxn21469; gapfilling)
NADH + 2 Ferrihemoglobins <=> NAD + 2 Ferrohemoglobins (rxn21477; gapfilling)
Methanol + 26,27-dehydrozymosterol => 24-alkyl sterol 2 (rxn21491; gapfilling)
Methanol + 26,27-dehydrozymosterol => 24-alkyl sterol 3 (rxn21492; gapfilling)
H2O + Hydantoin <=> H+ + N-carbamoyl glycine (rxn21498; gapfilling)
NAD + 3-(4-hydroxyphenyl)-3-hydroxy-propanoyl-CoA <=> NADH + H+ + 3-(4-hydroxyphenyl)-3-keto-propanoyl-CoA (rxn21572; gapfilling)
(1E,6E)-1-(4-hydroxyphenyl)-7-phenylhepta-1,6-diene-3,5-dione + 2 Donor-H2 <=> H2O + 2 Acceptor + (4E,6E)-1-(4-hydroxyphenyl)-7-phenylhepta-4,6-dien-3-one (rxn21579; gapfilling)
3 S-Adenosyl-L-methionine + N1,N5,N10-Tricaffeoyl spermidine <=> 3 S-Adenosyl-homocysteine + 3 H+ + N1,N5,N10-Triferuloyl spermidine (rxn21586; gapfilling)
3-hydroxy-3-phenyl propionic acid <=> Acetate + Benzaldehyde (rxn21594; gapfilling)
H2O2 + 2 N-(4-Guanidinobutyl)-4-hydroxycinnamide => 2 H2O + Hordatine A (rxn21613; gapfilling)
2 H2O + triglyceride estolide => 2 H+ + 2 ddca + lesquerella oil (rxn21620; gapfilling)
H2O + 3 Oleate => CO2 + H+ + estolide (rxn21624; gapfilling)
Xylitol + NAD-P-OR-NOP <=> H+ + D-Xylose + NADH-P-OR-NOP (rxn21627; gapfilling)
NADPH + H+ + 10-Hydroxydecanoate => H2O + NADP + Decanoate (rxn21637; gapfilling)
CMP-KDO + kdo2-lipid iva => CMP + H+ + alpha-Kdo-(2->4)-alpha-Kdo-(2->4)-alpha-Kdo-(2->6)-lipid IVA (rxn21638; gapfilling)
H2O + GlcNAc-(1->4)-MurNAc(oyl-L-Ala-gamma-D-iGln-L-Lys-D-Ala-D-Ala)-diphosphoundecaprenol => NH3 + GlcNAc-(1->4)-MurNAc(oyl-L-Ala-gamma-D-Glu-L-Lys-D-Ala-D-Ala)-diphosphoundecaprenol (rxn21650; gapfilling)
H2O + N-acetylmuramoyl-L-alanyl-D-isoglutaminyl-N-(beta-D-asparaginyl)-L-lysyl-D-alanine-diphosphoundecaprenyl-N-acetylglucosamine => NH3 + N-acetylmuramoyl-L-alanyl-D-isoglutaminyl-N-(beta-D-asparatyl)-L-lysyl-D-alanine-diphosphoundecaprenyl-N-acetylglucosamine (rxn21654; gapfilling)
H2O + GlcNAc-(1->4)-MurNAc(oyl-L-Ala-gamma-D-iGln-L-Lys-D-Ala)-diphosphoundecaprenol => NH3 + N-acetylmuramoyl-L-alanyl-D-glutamyl-L-lysyl-D-alanine-diphosphoundecaprenyl-N-acetylglucosamine (rxn21656; gapfilling)
S-Adenosyl-L-methionine + eEF-2-Histidines <=> 2 H+ + 5-Methylthioadenosine + 2-(3-Carboxy-3-aminopropyl)-L-histidine (rxn21736; gapfilling)
H2O + 16alpha, 17-epoxy GA4 => 16, 17-dihydro-16alpha, 17-dihydroxy GA4 (rxn21774; gapfilling)
H2O + 16alpha, 17-epoxy GA12 => 16, 17-dihydro-16alpha, 17-dihydroxy GA12 (rxn21775; gapfilling)
H2O + 16alpha, 17-epoxy GA9 => 16, 17-dihydro-16alpha, 17-dihydroxy GA9 (rxn21776; gapfilling)
3 H2O + 2 H+ + Ergotamine => L-Alanine + L-Phenylalanine + L-Proline + Lysergic acid (rxn21781; gapfilling)
7',9'-cis-lycopene <=> Lycopene (rxn21785; gapfilling)
O2 + 2 H+ + DHICA => 2 H2O + 5,6-Indolequinone-2-carboxylic acid (rxn21787; gapfilling)
H2O + NADP + (Z)-Phenylacetaldehyde oxime <=> NADPH + H+ + 2-phenylacetonitrile oxide (rxn21793; gapfilling)
H2O + NADP + (Z)-3-indoleacetaldoxime <=> NADPH + H+ + indole-3-acetonitrile oxide (rxn21795; gapfilling)
H2O + NADP + 4-Methylthiobutanaldoxime <=> NADPH + H+ + 4-methylthiobutanonitrile oxide (rxn21796; gapfilling)
H2O + NADP + 5-Methylthiopentanaldoxime <=> NADPH + H+ + 5-methylthiopentanonitrile oxide (rxn21798; gapfilling)
H2O + NADP + 6-Methylthiohexanaldoxime <=> NADPH + H+ + 6-methylthiohexanonitrile oxide (rxn21800; gapfilling)
H2O + NADP + 7-Methylthioheptanaldoxime <=> NADPH + H+ + 7-methylthioheptanonitrile oxide (rxn21802; gapfilling)
H2O + NADP + 8-Methylthiooctanaldoxime <=> NADPH + H+ + 8-methylthiooctanonitrile oxide (rxn21804; gapfilling)
H2O + NADP + 9-Methylthiononanaldoxime <=> NADPH + H+ + 9-methylthiononanonitrile oxide (rxn21806; gapfilling)
GSH + 2-phenylacetonitrile oxide <=> H2O + S-[(Z)-Phenylacetohydroximoyl]-L-glutathione (rxn21809; gapfilling)
GSH + indole-3-acetonitrile oxide <=> H2O + indole-3-acetohydroximoyl-glutathione (rxn21810; gapfilling)
GSH + 4-methylthiobutanonitrile oxide <=> H2O + 4-methylthiobutylhydroximoyl-glutathione (rxn21811; gapfilling)
GSH + 5-methylthiopentanonitrile oxide <=> H2O + 5-methylthiopentylhydroximoyl-glutathione (rxn21812; gapfilling)
GSH + 6-methylthiohexanonitrile oxide <=> H2O + 6-methylthiohexylhydroximoyl-glutathione (rxn21813; gapfilling)
GSH + 7-methylthioheptanonitrile oxide <=> H2O + 7-methylthioheptylhydroximoyl-glutathione (rxn21814; gapfilling)
GSH + 8-methylthiooctanonitrile oxide <=> H2O + 8-methylthiooctylhydroximoyl-glutathione (rxn21815; gapfilling)
GSH + 9-methylthiononanonitrile oxide <=> H2O + 9-methylthiononylhydroximoyl-glutathione (rxn21816; gapfilling)
Digalacturonate => D-Galacturonate + 5-keto-4-deoxyuronate (rxn21843; gapfilling)
H2O + trigalacturonate => D-Galacturonate + 4-(4-Deoxy-alpha-D-gluc-4-enuronosyl)-D-galacturonate (rxn21844; gapfilling)
NAD + Cholate <=> NADH + H+ + 3-dehydrocholate (rxn21854; gapfilling)
2 Melitose <=> Sucrose + mediose (rxn21871; gapfilling)
H+ + perchlorate + Donor-H2 <=> 2 H2O + Chlorite + Acceptor (rxn21889; gapfilling)
NADH + O2 + H+ + Diphenylamine => NAD + Catechol + Aniline (rxn21893; gapfilling)
D-mannitol, 1-(dihydrogenphosphate) + NAD-P-OR-NOP <=> H+ + beta-D-Fructose 6-phosphate + NADH-P-OR-NOP (rxn21895; gapfilling)
O2 + H+ + Carbazole + NADH-P-OR-NOP <=> 2'-Aminobiphenyl-2,3-diol + NAD-P-OR-NOP (rxn21900; gapfilling)
H2O + S-benzyl-L-cysteine sulfoxide <=> NH3 + Pyruvate + PMSA (rxn21911; gapfilling)
NADPH + O2 + H+ + Pratensein => 2 H2O + NADP + 5-hydroxy-pseudobaptigenin (rxn21929; gapfilling)
GlcA-n-3-O-sulfoGlcNS <=> Short-Heparan-Fragments (rxn21937; gapfilling)
GlcA-n-6-O-sulfoGlcNS <=> Short-Heparan-Fragments (rxn21938; gapfilling)
H2O + Keratan-Gal-6S <=> Sulfate + H+ + Keratan-galactose (rxn21955; gapfilling)
H2O + Keratan-sulfate-NAcGlcN6S <=> Sulfate + H+ + Keratan-sulfate-NAcGlc (rxn21959; gapfilling)
Chondroitin-Sulfate-C <=> 4-Deoxy-beta-D-gluc-4-enuronosyl-(1,3)-N-acetyl-D-galactosamine 6-sulfate (rxn21962; gapfilling)